MNXR103104: Propanediol dehydratase

Reaction: (S)-propane-1,2-diol = propanal + H2O
Mass and charge balanced.
Compounds:
- (S)-propane-1,2-diol (MNXM1255; chebi:29002), C3H8O2, charge 0, SMILES C[C@H](O)CO
- propanal (MNXM821; chebi:17153), C3H6O, charge 0, SMILES CCC=O
- H2O (WATER; mnx:WATER), H2O, charge 0, SMILES [H]O[H]
EC numbers: 4.2.1.28 (propanediol dehydratase)

The same reaction in each source database:
- BiGG PPDD (Propanediol dehydratase): H2O H2O + Propanal = (S)-Propane-1,2-diol
- MetaCyc PROPANEDIOL-DEHYDRATASE-RXN: (S)-propane-1,2-diol => 1-propanal + H2O
- ModelSEED rxn15325 (propane-1,2-diol hydro-lyase; 1,2-propanediol dehydratase; DL-1,2-propanediol hydro-lyase; Propanediol dehydratase; R02376; adenosylcobalamin-dependent diol dehydratase; coenzyme B12-dependent diol dehydrase; diol dehydrase; diol dehydratase; dioldehydratase; meso-2,3-butanediol dehydrase; propane-1,2-diol hydro-lyase (propanal-forming); propanediol dehydrase; propanediol dehydratase): (S)-Propane-1,2-diol = H2O + Propanal
- VMH 12PPDSDH: (S)-propane-1,2-diol => Water + Propanal
